Reaction: R group 2 Coenzyme A + cholesterol = CoA + Cholesterol ester
Not balanced or not checked.
Compounds:
- R group 2 Coenzyme A (MNXM162348; biggM:R2coa_cho)
- cholesterol (MNXM726122; chebi:16113), C27H46O, charge 0, SMILES CC(C)CCC[C@@H](C)[C@H]1CC[C@H]2[C@@H]3CC=C4C[C@@H](O)CC[C@]4(C)[C@H]3CC[C@]12C
- CoA (MNXM727276; chebi:57287), C21H32N7O16P3S, charge -4, SMILES CC(C)(COP(=O)([O-])OP(=O)([O-])OC[C@H]1O[C@@H](N2C=NC3=C2N=CN=C3N)[C@H](O)[C@@H]1OP(=O)([O-])[O-])[C@@H](O)C(=O)NCCC(=O)NCCS
- Cholesterol ester (MNXM740185; biggM:xolest_cho), C28H45O2*, charge 0, SMILES [*]C(=O)O[C@H]1CC[C@@]2(C)C(=CC[C@H]3[C@@H]4CC[C@H]([C@H](C)CCCC(C)C)[C@@]4(C)CC[C@@H]32)C1

The same reaction in each source database:
- BiGG: Coenzyme A + Cholesterol ester = Chsterol c + R group 2 Coenzyme A

Names: Sterol O-acyltransferase (acyl-Coenzyme A: cholesterol acyltransferase) 1

Source identifiers: BiGG SOAT12_cho, BiGG SOAT12r_cho
MetaNetX MNXR104473
